L-galactose degradation (MetaCyc pathway; reactions matched in BKMS-react)

-  (EC 1.1.1); D-arabinose 1-dehydrogenase (NAD+) (EC 1.1.1.116) [Saccharomyces cerevisiae S288C ARA2]; D-arabinose 1-dehydrogenase (NADP+) (EC 1.1.1.427): L-galactose + NADP+ = L-galactono-1,5-lactone + NADPH + H+
   note: natural substrates
   ids: MetaCyc RXN-15924; BRENDA BS187072
Gene names in square brackets are Swiss-Prot proteins with that EC number.